MNXR198474: glycine N-methyltransferase

Reaction: S-adenosyl-L-homocysteine (MNXM1102167) + H(+) (MNXM1) + sarcosine (MNXM300) = (S)-S-adenosyl-L-methionine (MNXM1363766) + glycine (MNXM29)
Mass and charge balanced.
EC numbers: 2.1.1.20 (glycine N-methyltransferase)

The same reaction in each source database:
- SABIO-RK 834: Glycine + S-Adenosyl-L-methionine = S-Adenosyl-L-homocysteine + Sarcosine
